UDP-N-acetyl-alpha-D-glucosamine biosynthesis in Anaeromyxobacter dehalogenans (strain ATCC BAA-258 / DSM 21875 / 2CP-1)

Class: Nucleotide-sugar biosynthesis

Sub-pathway: N-acetyl-alpha-D-glucosamine 1-phosphate from alpha-D-glucosamine 6-phosphate (route II)
Step 2 of 2: Bifunctional protein GlmU, gene glmU (A2cp1_4101), UniProt B8J9N1, EC 2.7.7.23, 2.3.1.157
  alpha-D-glucosamine 1-phosphate + acetyl-CoA = N-acetyl-alpha-D-glucosamine 1-phosphate + CoA + H(+) [RHEA:13725]
  N-acetyl-alpha-D-glucosamine 1-phosphate + UTP + H(+) = UDP-N-acetyl-alpha-D-glucosamine + diphosphate [RHEA:13509]
  Cofactors: Mg(2+)
  Location: Cytoplasm
  Evidence for the pathway: by sequence model

Sub-pathway: UDP-N-acetyl-alpha-D-glucosamine from N-acetyl-alpha-D-glucosamine 1-phosphate
Step 1 of 1: Bifunctional protein GlmU, gene glmU (A2cp1_4101), UniProt B8J9N1, EC 2.7.7.23, 2.3.1.157
  alpha-D-glucosamine 1-phosphate + acetyl-CoA = N-acetyl-alpha-D-glucosamine 1-phosphate + CoA + H(+) [RHEA:13725]
  N-acetyl-alpha-D-glucosamine 1-phosphate + UTP + H(+) = UDP-N-acetyl-alpha-D-glucosamine + diphosphate [RHEA:13509]
  Cofactors: Mg(2+)
  Location: Cytoplasm
  Function: Catalyzes the last two sequential reactions in the de novo biosynthetic pathway for UDP-N-acetylglucosamine (UDP-GlcNAc). The C-terminal domain catalyzes the transfer of acetyl group from acetyl coenzyme A to glucosamine-1-phosphate (GlcN-1-P) to produce N-acetylglucosamine-1-phosphate (GlcNAc-1-P), which is converted into UDP-GlcNAc by the transfer of uridine 5-monophosphate (from uridine 5-triphosphate), a reaction catalyzed by the N-terminal domain.
  Evidence for the pathway: by sequence model
